SynGO synapse annotation of Camkv
GO-CAM causal activity model. Organism: Mus musculus.
Rationale: Fig 2 CaMKv regulates dendritic spine density through Ca2+/ calmodulin. literal "CaMKv knockdown by either shRNA significantly reduced dendritic spine density (Fig. 2b,c; Supplementary Fig. 2b,c). Co-transfection of RNA interference (RNAi)-resistant CaMKv constructs with the shRNA in cultured neurons rescued the reduced spine density, suggesting that the observed spine defects were due to CaMKv depletion (Fig. 2b,c)."Consistent with spine density reduction, CaMKv knockdown reduced mEPSC frequency" Fig 5 CaMKv knockdown in vivo reduces spine density and impairs basal synaptic neurotransmission and L-LTP Literal "Consistent with the findings in dissociated hippocampal neurons, CaMKv shRNA virus injection into the mouse hippocampus significantly decreased spine density in CA1 neurons compared with the control virus injection (Fig. 5e,f). Extracellular field recording of CA1 neurons also revealed attenuated synaptic transmission indicated by the ratio of the field excitatory postsynaptic potential (fEPSP)amplitude to fibre volley (Fig. 5g). Therefore, CaMKv function in spine maintenance contributes to normal synaptic transmission in mouse hippocampus. we investigated whether CaMKv contributes to L-LTP. L-LTP was significantly attenuated after CaMKv knockdown, while NMDA receptor-dependent long-term depression was unchanged (Fig. 5h,i; Supplementary Fig. 5c).These findings suggest that CaMKv is required for both synaptic transmission and protein synthesis-dependent LTP in the hippocampus. 9/11/2017 Pim - The term 'maintenance' used in this paper means that CaMKv is needed to keep the spine shape intact after LTP stimuli. I therefore selected term 'regulation of modification of postsynaptic structure (GO:0099159)' where modification represents the response to stimulus. - The authors show effects on basic ST and LTP: "CaMKv is required for synaptic transmission and late-phase LTP". This can be translated into a term "modification of synaptic transmission". Experimental description: Experiments were done in mouse and rats Fig.5: Literal "Virus injection was performed using 2-3-month-old adult C57/B6 mice." Fig.2: "Sprague-Dawley rat embryos were killed at embryonic day 18. The cortical neurons were seeded on a culture plate or culture dishes 9/11/2017 Pim - Mouse annotation was made based on Fig.5.

Annotated activities:
1. activity of Camkv [RNAi, cell-based assay, confocal microscopy, field potential recording, immunodetection assay, patch-clamp recording: PMID 27796283]
   part of: modulation of chemical synaptic transmission (occurs in glutamatergic synapse (part of hippocampal formation)) [PMID 27796283]

Gene products: Camkv